Organism: Monkeypox virus (MPXV)

Member: Thymidylate kinase, gene OPG178, UniProt A0A7H0DNE5, EC 2.7.4.9
  dTMP + ATP = dTDP + ADP [RHEA:13517]
  Evidence for the pathway: by similarity

Pathway: dTTP biosynthesis (pyrimidine metabolism) in Monkeypox virus (MPXV).
